# Edn2
Organism: Rattus norvegicus
Protein name: Endothelin-2

Receptors in cell-cell communication lists:
1. Ednra (Endothelin-1 receptor): listed by ConnectomeDB2025; PMID 9082970
2. Ednrb (Endothelin receptor type B): listed by ConnectomeDB2025; inferred from the human pair; PMID 2175397